Aloe vera gel
Rattus norvegicus, Comparative Toxicogenomics Database, MeSH C586178

Aloe vera gel results in increased expression of mRNA:
- Bglap, Bmp2, Runx2 (PMID 30656682)
